BACH1
Type: protein
Organism: Homo sapiens
Identifier: O14867
Protein name: Transcription regulator protein BACH1

Curated causal relations that act on it:
- FBXO22 (F-box only protein 22) down-regulates the quantity of BACH1 by ubiquitination.
  Evidence (PMID 31257023; Homo sapiens): Here, we show that heme triggers the degradation of Bach1, a pro-metastatic transcription factor, by promoting its interaction with the ubiquitin ligase Fbxo22.
- RBCK1 (RanBP-type and C3HC4-type zinc finger-containing protein 1) destabilizes BACH1 by ubiquitination.
  Evidence (PMID 17682061; Mus musculus): HOIL-1 bound Bach1 in vivo and thus stimulated its polyubiquitination in vitro. These results suggest that heme regulates the polyubiquitination of Bach1 and subsequent degradation and that HOIL-1 may function as an E3 ligase in this process.